Organism: Pseudomonas aeruginosa PAO1
Location: Cytoplasmic
General function: regulation of transcription, DNA-templated, carbon utilization, positive regulation of cell motility, cellular catabolic process, regulation of arginine catabolic process, regulation of ornithine metabolic process, positive regulation of proline catabolic process to glutamate, phosphorelay signal transduction system
Specific function: phosphorelay response regulator activity, ATP binding

## Gene Ontology
Function: phosphorelay response regulator activity; ATP binding
Process: regulation of transcription, DNA-templated; carbon utilization; positive regulation of cell motility; cellular catabolic process; regulation of arginine catabolic process; regulation of ornithine metabolic process; positive regulation of proline catabolic process to glutamate; phosphorelay signal transduction system

Protein: two-component response regulator CbrB (cbrB, PA4726)